phosphoserine (cpd00738) in ModelSEED biochemistry

formula C3H6NO6P, charge -2, mass 184.0; SMILES [NH3+][C@@H](COP(=O)([O-])[O-])C(=O)[O-]; InChIKey BZQFBWGGLXLEPQ-REOHCLBHSA-L

Synonyms: (2S)-2-ammonio-3-(phosphonatooxy)propanoate; (2S)-2-azaniumyl-3-(phosphonatooxy)propanoate; 3-P-serine; 3-Phosphoserine; 3-phospho-L-serine; 3-phospho-serine; 3-phosphoserine; O-phospho-L-serine

KEGG C01005; MetaCyc 3-P-SERINE; ChEBI 57524; BiGG pser__L

Formed in:
- PPi + L-Serine <=> Phosphate + H+ + phosphoserine (rxn00421, EC 2.7.1.80)
- H+ [outside] + phosphoserine [outside] <=> H+ [inside] + phosphoserine [inside] (rxn05640)
- phosphoserine [inside] <=> phosphoserine [outside] (rxn09204)
- ATP + L-Serine <=> ADP + H+ + phosphoserine (rxn43399, EC 2.7.1.bm)
- ADP + L-Serine <=> AMP + H+ + phosphoserine (rxn47660, EC 2.7.1.bn)
Consumed in:
- H2O + phosphoserine => Phosphate + L-Serine (rxn00420, EC 3.1.3.3)
- 2-Oxoglutarate + phosphoserine <=> L-Glutamate + 3-Phosphonooxypyruvate (rxn02914, EC 2.6.1.52)
- H+ + H2S + phosphoserine <=> Phosphate + L-Cysteine (rxn05035, EC 2.5.1.65)
- ATP + phosphoserine + tRNA(Cys) <=> PPi + AMP + O-Phosphoseryl-tRNA(Cys) (rxn14309, EC 6.1.1.27)
- Sulfite + phosphoserine => Phosphate + L-Cysteate (rxn16371, EC 2.5.1.76)
- ATP + phosphoserine + CYS-tRNAs <=> PPi + AMP + H+ + L-SEP-tRNACys (rxn21077, EC 6.1.1.27)
- H2O + phosphoserine <=> Phosphate + Chlorplastic Serine (rxn33954, EC 3.1.3.3)
- H+ + phosphoserine + Thiocarboxyadenylated-ThiS-Proteins <=> Phosphate + [CysO sulfur-carrier protein]-Gly-NH-CH2-C(O)-S-L-cysteine (rxn40360, EC 2.5.1.113)
- H2S2O3 + phosphoserine => Phosphate + L-Selenocysteine (rxn45672, EC 2.8.5.1)
- L-Glutamate + phosphoserine => Phosphate + H+ + N-[(2S)-2-amino-2-carboxyethyl]-L-glutamate (rxn46252, EC 2.5.1.140)
- ATP + phosphoserine + tRNA(Cys) <=> PPi + AMP + O-phospho-L-seryl-tRNA(Cys) (rxn49696)
- phosphoserine + Thiocarboxyadenylated-ThiS-Proteins <=> Phosphate + [CysO sulfur-carrier protein]-Gly-NH-CH2-C(O)-S-L-Cys (rxn52685)
- H+ + phosphoserine => CO2 + Phosphoethanolamine (rxn56735)